Tetrahydrofolate interconversion in Roseiflexus castenholzii (strain DSM 13941 / HLO8)

Class: One-carbon metabolism

Member: Formate--tetrahydrofolate ligase, gene fhs (Rcas_0522), UniProt A7NGQ9, EC 6.3.4.3
  (6S)-5,6,7,8-tetrahydrofolate + formate + ATP = (6R)-10-formyltetrahydrofolate + ADP + phosphate [RHEA:20221]
  Evidence for the pathway: by sequence model
Member: Bifunctional protein FolD, gene folD (Rcas_0735), UniProt A7NHA9, EC 1.5.1.5, 3.5.4.9
  (6R)-5,10-methylene-5,6,7,8-tetrahydrofolate + NADP(+) = (6R)-5,10-methenyltetrahydrofolate + NADPH [RHEA:22812]
  (6R)-5,10-methenyltetrahydrofolate + H2O = (6R)-10-formyltetrahydrofolate + H(+) [RHEA:23700]
  Evidence for the pathway: by sequence model
Member: Serine hydroxymethyltransferase, gene glyA (Rcas_1155), UniProt A7NIF2, EC 2.1.2.1
  (6R)-5,10-methylene-5,6,7,8-tetrahydrofolate + glycine + H2O = (6S)-5,6,7,8-tetrahydrofolate + L-serine [RHEA:15481]
  Cofactors: pyridoxal 5'-phosphate
  Location: Cytoplasm
  Evidence for the pathway: by sequence model
